SBML model, repository ritikadawadi/FOXJ1_CMB: Mitotic Telophase/Cytokinesis

Organism: Homo sapiens
Annotated as: Reactome R-HSA-68884, GO:0000281

In this final phase of mitosis, new membranes are formed around two sets of chromatids and two daughter cells are formed. The chromosomes and the spindle fibers disperse, and the fiber ring around the center of the cell, composed of actin, contracts, pinching the cell into two daughter cells.

Compartments: nucleoplasm GO:0005654; chromosome GO:0005694

Species
- Cohesin:PDS5:WAPAL:NIPBL:MAU2:Chromatin [nucleoplasm]: symbol species_2537688; Reactome R-HSA-2537688; UniProt Q9NTI5 PDS5B; UniProt Q6KC79 NIPBL; UniProt Q8N3U4 STAG2; UniProt Q7Z5K2 WAPL; UniProt O60216 RAD21; UniProt Q9Y6X3 MAU2; UniProt Q29RF7 PDS5A. Derived from a Reactome DefinedSet. This is a list of alternative entities, any of which can perform the given function
- Cohesin Complex [nucleoplasm]: symbol species_1641505; Reactome R-HSA-1641505; UniProt Q8N3U4 STAG2; UniProt O60216 RAD21; UniProt Q9UQE7 SMC3; UniProt Q14683 SMC1A; UniProt Q8WVM7 STAG1; Reactome R-MMU-1641505; Reactome R-RNO-1641505. Derived from a Reactome Complex. Here is Reactomes nested structure for this complex: (Q8N3U4, O60216, Q9UQE7, Q14683, Q8WVM7). Reactome uses a nested structure for complexes, which cannot be fully represented in SBML Level 3 Version 1 core
- p-S911,S912-KIF23 [nucleoplasm]: symbol species_156695; UniProt Q02241 KIF23; Reactome R-HSA-156695; Reactome R-MMU-156695; Reactome R-RNO-156695; Reactome R-CFA-156695; Reactome R-BTA-156695; Reactome R-SSC-156695; Reactome R-XTR-156695. Derived from a Reactome EntityWithAccessionedSequence. This is a protein
- Chromatin [chromosome]: symbol species_2537690; Reactome R-ALL-2537690. Derived from a Reactome DefinedSet. This is a list of alternative entities, any of which can perform the given function
- WAPAL [nucleoplasm]: symbol species_2466355; UniProt Q7Z5K2 WAPL; Reactome R-HSA-2466355; Reactome R-MMU-2466355; Reactome R-RNO-2466355; Reactome R-CFA-2466355; Reactome R-BTA-2466355; Reactome R-SSC-2466355; Reactome R-DRE-2466355. Derived from a Reactome EntityWithAccessionedSequence. This is a protein
- ATP [nucleoplasm]: symbol species_29358; Reactome R-ALL-29358. Derived from a Reactome SimpleEntity. This is a small compound
- p-T210-PLK1 [nucleoplasm]: symbol species_3002800; UniProt P53350 PLK1; Reactome R-HSA-3002800; Reactome R-MMU-3002800; Reactome R-RNO-3002800; Reactome R-CFA-3002800; Reactome R-BTA-3002800; Reactome R-SSC-3002800; Reactome R-DRE-3002800. Derived from a Reactome EntityWithAccessionedSequence. This is a protein
- p-S528-KIF20A [nucleoplasm]: symbol species_156685; UniProt O95235 KIF20A; Reactome R-HSA-156685; Reactome R-MMU-156685; Reactome R-RNO-156685; Reactome R-CFA-156685; Reactome R-BTA-156685; Reactome R-SSC-156685; Reactome R-DRE-156685. Derived from a Reactome EntityWithAccessionedSequence. This is a protein
- NIPBL:MAU2 [nucleoplasm]: symbol species_2470930; Reactome R-HSA-2470930; UniProt Q6KC79 NIPBL; UniProt Q9Y6X3 MAU2; Reactome R-MMU-2470930; Reactome R-RNO-2470930; Reactome R-CFA-2470930; Reactome R-BTA-2470930; Reactome R-SSC-2470930. Derived from a Reactome Complex. Here is Reactomes nested structure for this complex: (Q6KC79, Q9Y6X3). Reactome uses a nested structure for complexes, which cannot be fully represented in SBML Level 3 Version 1 core
- KIF20A [nucleoplasm]: symbol species_156721; UniProt O95235 KIF20A; Reactome R-HSA-156721; Reactome R-MMU-156721; Reactome R-RNO-156721; Reactome R-CFA-156721; Reactome R-BTA-156721; Reactome R-SSC-156721; Reactome R-DRE-156721. Derived from a Reactome EntityWithAccessionedSequence. This is a protein
- PDS5 [nucleoplasm]: symbol species_2468044; Reactome R-HSA-2468044; UniProt Q9NTI5 PDS5B; UniProt Q29RF7 PDS5A; Reactome R-MMU-2468044; Reactome R-RNO-2468044; Reactome R-CFA-2468044; Reactome R-BTA-2468044; Reactome R-SSC-2468044. Derived from a Reactome DefinedSet. This is a list of alternative entities, any of which can perform the given function
- Cohesin:PDS5:WAPAL [nucleoplasm]: symbol species_2468042; Reactome R-HSA-2468042; UniProt Q9NTI5 PDS5B; UniProt Q8N3U4 STAG2; UniProt Q7Z5K2 WAPL; UniProt O60216 RAD21; UniProt Q29RF7 PDS5A; UniProt Q9UQE7 SMC3; UniProt Q14683 SMC1A. Derived from a Reactome Complex. Here is Reactomes nested structure for this complex: (Q9NTI5, Q8N3U4, Q7Z5K2, O60216, Q29RF7, Q9UQE7, Q14683, Q8WVM7). Reactome uses a nested structure for complexes, which cannot be fully represented in SBML Level 3 Version 1 core
- KIF23 [nucleoplasm]: symbol species_156709; UniProt Q02241 KIF23; Reactome R-HSA-156709; Reactome R-MMU-156709; Reactome R-RNO-156709; Reactome R-CFA-156709; Reactome R-BTA-156709; Reactome R-SSC-156709; Reactome R-XTR-156709. Derived from a Reactome EntityWithAccessionedSequence. This is a protein
- ADP [nucleoplasm]: symbol species_113582; Reactome R-ALL-113582. Derived from a Reactome SimpleEntity. This is a small compound

Reactions
1. Cohesin binds PDS5 and WAPAL: Cohesin Complex [nucleoplasm] + PDS5 [nucleoplasm] + WAPAL [nucleoplasm] => Cohesin:PDS5:WAPAL [nucleoplasm]
   Reactome R-HSA-2468040, PMID 19696148, PMID 17113138, PMID 17112726
   WAPAL (WAPL) and PDS5 proteins (PDS5A and/or PDS5B) are associated with cohesin throughout most of the cell cycle (Kueng et al. 2006, Gandhi et al. 2006). FGF motifs present in the N-terminal region of WAPAL participate in WAPAL binding to PDS5 and cohesin subunits RAD21, STAG1 (SA1) and STAG2 (SA2) (Shintomi and Hirano 2009).
2. Regulation of KIF23 (MKLP1) by phosphorylation: 2 ATP [nucleoplasm] + KIF23 [nucleoplasm] => p-S911,S912-KIF23 [nucleoplasm] + 2 ADP [nucleoplasm]
   catalyst: p-T210-PLK1 [nucleoplasm]
   Reactome R-HSA-156673, GO:0004674, EC 2.7.11.1, EC 2.7.11.28, EC 2.7.11.29, EC 2.7.11.3, EC 2.7.11.9, PMID 15199097
   The polo-like kinase PLK1 phosphorylates KIF23 (also known as MKLP1 i.e. mitotic kinesin-like protein 1) on serine residues S911 and S912.
3. Cohesin binding to decondensed chromatin is facilitated by NIPBL:MAU2: Chromatin [chromosome] + 2 NIPBL:MAU2 [nucleoplasm] + 2 Cohesin:PDS5:WAPAL [nucleoplasm] => Cohesin:PDS5:WAPAL:NIPBL:MAU2:Chromatin [nucleoplasm]
   Reactome R-HSA-2470935, PMID 17113138, PMID 16682347
   Cohesin, in complex with WAPAL and PDS5 (PDS5A or PDS5B) binds decondensed chromatin in telophase (Kueng et al. 2006). This binding is facilitated by the NIPBL:MAU2 complex, also known as the 'cohesin loading complex'. NIPBL:MAU2 complex is associated with chromatin from telophase until prophase (Watrin et al. 2006) but seems to form a transient rather than stable complex with cohesin.
4. Regulation of KIF20A (MKL2) by phosphorylation: KIF20A [nucleoplasm] + ATP [nucleoplasm] => p-S528-KIF20A [nucleoplasm] + ADP [nucleoplasm]
   catalyst: p-T210-PLK1 [nucleoplasm]
   Reactome R-HSA-156723, GO:0004674, EC 2.7.11.1, EC 2.7.11.28, EC 2.7.11.29, EC 2.7.11.3, EC 2.7.11.9, PMID 12939256
   The polo-like kinase PLK1 phosphorylates KIF20A (also known as MKLP2 i.e. mitotic kinesin-like protein 2) on serine residue S528.